mraY (Phospho-N-acetylmuramoyl-pentapeptide-transferase, P0A6W3), Escherichia coli K-12
============================================================

Lipid metabolism enzyme curated in SwissLipids (SLP:000001813). Curated reactions: 1.

- 1 di-trans,octa-cis-undecaprenyl phosphate + 1 UDP-N-acetyl-alpha-D-muramoyl-L-alanyl-gamma-D-glutamyl-L-lysyl-D-alanyl-D-alanine => 1 Mur2Ac(oyl-L-Ala-gamma-D-Glu-L-Lys-D-Ala-D-Ala)-diphospho-di-trans,octa-cis-undecaprenol + 1 UMP [RHEA:21921]